Cldn23, Cldn3, Cldn4 mouse PMID:37798277
Organism: Mus musculus
Type: Gene Ontology causal activity model
Gene products: Cldn23, Cldn3, Cldn4

Steps, upstream to downstream:
1. activity of Cldn23 [PMID 37798277]
   is causally upstream of or within step 2 (intracellular protein localization) [PMID 37798277]

2. intracellular protein localization
   input: Cldn3 [PMID 37798277]; Cldn4 [PMID 37798277]
   occurs in: tight junction [PMID 37798277]

3. activity of Cldn23 [PMID 37798277]
   is causally upstream of or within step 4 (tight junction organization) [PMID 37798277]

4. tight junction organization
   occurs in: epithelial cell [PMID 37798277]

5. activity of Cldn23 [PMID 37798277]
   occurs in: intestinal epithelial cell [PMID 37798277]

6. protein binding, enabled by Cldn23 [PMID 37798277]

7. protein binding, enabled by Cldn3 [PMID 37798277]

8. protein binding, enabled by Cldn4 [PMID 37798277]